D-tagatose-1,6-bisphosphate aldolase subunit kbaZ (kbaZ, b3132, UniProt P0C8K0)

Organism: Escherichia coli K-12 MG1655
General function: Involved in catalytic activity
Specific function: Component of the tagatose-1,6-bisphosphate aldolase kbaYZ that is required for full activity and stability of the Y subunit. Could have a chaperone-like function for the proper and stable folding of kbaY. When expressed alone, kbaZ does not show any aldolase activity

Reactions:
D-tagatofuranose 1,6-bisphosphate => Dihydroxyacetone phosphate + D-Glyceraldehyde 3-phosphate

Metabolites:
Adenosine triphosphate; ADP; D-Glyceraldehyde 3-phosphate; D-Tagatose 1,6-bisphosphate; D-Tagatose 6-phosphate; Dihydroxyacetone phosphate; Hydrogen ion

Gene Ontology:
Function: catalytic activity; kinase activity; tagatose-6-phosphate kinase activity; transferase activity; transferase activity, transferring phosphorus-containing groups
Process: alcohol metabolic process; alditol metabolic process; galactitol metabolic process; hexitol metabolic process; metabolic process; polyol metabolic process; small molecule metabolic process

References:
PMID 9278503, PMID 11976750, PMID 16738553, PMID 8932697